# 2,3,3-Triphenylacrylonitrile
KEGG compound C14599
Also called: Triphenylcyanoethylene

Properties:
* Formula: C21H15N
* Exact mass: 281.1204
* Mol weight: 281.35

Cross-references:
* CAS: 6304-33-2
* PubChem: 17395599
* ChEBI: 34217
* NIKKAJI: J33.777C
